INPP1 (inositol polyphosphate-1-phosphatase)
Signalling relations curated in SPIKE. Organism: Homo sapiens.

- Interacts with: LIG1 (IP) [PMID 16169070]